A compound

## Properties
- Formula: C3H8N2O2
- Exact mass: 104.0586
- Mol weight: 104.11

## Reactions
- this compound + H2O <=> Pyruvate + 2 Ammonia (R00195, EC 4.3.1.15)

The compound described above: 2,3-Diaminopropanoate
KEGG compound C06393
Also called: 2,3-Diaminopropionate; 2,3-Diaminopropionic acid; 2,3-Diaminopropanoic acid

## Cross-references
- PubChem: 8629
- ChEBI: 18383
- NIKKAJI: J38.128D
